4-amino-2-phenoxymethanesulfonanilide
Homo sapiens, Comparative Toxicogenomics Database, MeSH C108971

Interactions in context:
- 4-amino-2-phenoxymethanesulfonanilide promotes the reaction [CYP1A2 protein results in increased oxidation of Phenacetin] (PMID 19053182)
- CYP1A2 protein results in increased oxidation of 4-amino-2-phenoxymethanesulfonanilide (PMID 19053182)
- furafylline inhibits the reaction [CYP1A2 protein results in increased oxidation of 4-amino-2-phenoxymethanesulfonanilide] (PMID 19053182)
- Quinidine affects the reaction [CYP1A2 protein results in increased oxidation of 4-amino-2-phenoxymethanesulfonanilide] (PMID 19053182)
- Ticlopidine inhibits the reaction [CYP1A2 protein results in increased oxidation of 4-amino-2-phenoxymethanesulfonanilide] (PMID 19053182)
- 4-amino-2-phenoxymethanesulfonanilide inhibits the reaction [CYP2C19 protein results in increased oxidation of Mephenytoin] (PMID 19053182)
- CYP2C19 protein results in increased oxidation of 4-amino-2-phenoxymethanesulfonanilide (PMID 19053182)
- furafylline inhibits the reaction [CYP2C19 protein results in increased oxidation of 4-amino-2-phenoxymethanesulfonanilide] (PMID 19053182)
- Quinidine affects the reaction [CYP2C19 protein results in increased oxidation of 4-amino-2-phenoxymethanesulfonanilide] (PMID 19053182)
- Ticlopidine inhibits the reaction [CYP2C19 protein results in increased oxidation of 4-amino-2-phenoxymethanesulfonanilide] (PMID 19053182)
